# peptidyl-dipeptidase A
EC 3.4.15.1
Class: Hydrolases > Acting on peptide bonds (peptidases) > Peptidyl-dipeptidases
Also called: dipeptidyl carboxypeptidase I; peptidase P; dipeptide hydrolase (ambiguous); peptidyl dipeptidase; angiotensin converting enzyme; kininase II; angiotensin I-converting enzyme; carboxycathepsin; dipeptidyl carboxypeptidase; peptidyl dipeptidase I; peptidyl-dipeptide hydrolase; peptidyldipeptide hydrolase; endothelial cell peptidyl dipeptidase; ACE; peptidyl dipeptidase-4; PDH; peptidyl dipeptide hydrolase; DCP

[Reaction]
  Release of a C-terminal dipeptide, oligopeptide!Xaa-Yaa, when Xaa is not Pro, and Yaa is neither Asp nor Glu. Thus, conversion of angiotensin I to angiotensin II, with increase in vasoconstrictor activity, but no action on angiotensin II

[Comment]
  A Cl--dependent, zinc glycoprotein that is generally membrane-bound. A potent inhibitor is captopril. Important in elevation of blood pressure, through formation of angiotensin II (vasoconstrictor) and destruction of bradykinin (vasodilator). Two molecular forms exist in mammalian tissues, a widely-distributed somatic form of 150- to 180-kDa that contains two non-identical catalytic sites, and a testicular form of 90- to 100-kDa that contains only a single catalytic site. Type example of peptidase family M2

[Orthologs]
  peptidyl-dipeptidase A (ACE, CD143, K01283): human ACE

[History]
  EC 3.4.15.1 created 1972, modified 1981, modified 1989, modified 1996, modified 2011

[References]
  Soubrier F et al. Two putative active centers in human angiotensin I-converting enzyme revealed by molecular cloning. Proc Natl Acad Sci U S A 85:9386-90 (1988) PMID:2849100
  Ehlers MR et al. Molecular cloning of human testicular angiotensin-converting enzyme: the testis isozyme is identical to the C-terminal half of endothelial angiotensin-converting enzyme. Proc Natl Acad Sci U S A 86:7741-5 (1989) PMID:2554286
  Wei L et al. The two homologous domains of human angiotensin I-converting enzyme interact differently with competitive inhibitors. J Biol Chem 267:13398-405 (1992) PMID:1320019
  Corvol P et al. Peptidyl dipeptidase A: angiotensin I-converting enzyme. Methods Enzymol 248:283-305 (1995) PMID:7674927
